Organism: Burkholderia pseudomallei K96243
Source: RegPrecise 3
Regulator type: Transcription factor
Regulation mode: repressor
Size: 5 genes in 2 operons
Method: comparative genomics reconstruction; positions are relative to the first gene's start codon

Regulated operons:
- BPSL2356-BPSL2357-nrdG. Sites: ATACAACATCTGGTAT at -68 (score 3.5); TCACCAGATTTTGTGC at -37 (score 5.2). Genes: BPSL2356: Ribonucleotide reductase of class III (anaerobic), large subunit (EC 1.17.4.2); BPSL2357: hypothetical protein; nrdG (BPSL2358): Ribonucleotide reductase of class III (anaerobic), activating protein (EC 1.97.1.4).
- nrdA-nrdB. Sites: CCACTATACTTTGGGC at -340 (score 5.3); GCACTACATATAGTGT at -309 (score 5.5). Genes: nrdA (BPSL2992): Ribonucleotide reductase of class Ia (aerobic), alpha subunit (EC 1.17.4.1); nrdB (BPSL2991): Ribonucleotide reductase of class Ia (aerobic), beta subunit (EC 1.17.4.1).

Regulon: NrdR regulon
Biological process: Deoxyribonucleotide biosynthesis
Effector: Deoxyribonucleotides
Regulator family: NrdR
Regulator locus tag: BPSL2757
Regulog: NrdR - Burkholderia
